MNXR194972: glycine hydroxymethyltransferase

Reaction: PvSHMT = apo-PvSHMT + pyridoxal 5'-phosphate
Not balanced or not checked.
Compounds:
- PvSHMT (MNXM1137322; sabiorkM:31684)
- apo-PvSHMT (MNXM1137323; sabiorkM:31685)
- pyridoxal 5'-phosphate (MNXM161; chebi:597326), C8H8NO6P, charge -2, SMILES CC1=C(O)C(C=O)=C(COP(=O)([O-])[O-])C=N1
EC numbers: 2.1.2.1 (glycine hydroxymethyltransferase)

The same reaction in each source database:
- SABIO-RK 15540: PvSHMT = Pyridoxal phosphate + apo-PvSHMT
